Spon1
Organism: Mus musculus
Protein name: Spondin-1

Receptors in cell-cell communication lists:
1. Lrp8 (Low-density lipoprotein receptor-related protein 8): listed by CellTalkDB, ConnectomeDB2025, LIANA mouse consensus; inferred from the human pair; PMID 21488757
2. App (Amyloid-beta precursor protein): listed by ConnectomeDB2025, LIANA mouse consensus; inferred from the human pair; PMID 14983046